Ziprasidone Predicted Metabolism Pathway (SMP0174624, PW176299)

Organism: Homo sapiens
Category: Metabolite Pathway / Metabolic

Summary:
Metabolites of Ziprasidone are predicted with biotransformer.

Proteins:
Cytochrome P450 3A4 (CYP3A4, P08684)

Compounds and other labels in the diagram:
Liver; Ziprasidone

References:
PMID 35536252, PMID 11181494, PMID 3460094, PMID 3267210